MNXR135686: 1,4-alpha-D-glucan transport via diffusion (extracellular to periplasm) irreversible

Reaction: Amylose (MNXM727744) [side 1] = Amylose (MNXM727744) [side 2]
Mass and charge balanced. Transport between compartments.
Compounds:
- Amylose (MNXM727744; seedM:cpd11735), C6H10O5*2, charge 0, SMILES [*]O[C@H]1O[C@H](CO)[C@@H]([*])[C@H](O)[C@H]1O

The same reaction in each source database:
- ModelSEED rxn07924 (1,4-alpha-D-glucan transport via diffusion (extracellular to periplasm) irreversible; 1,4-alpha-D-glucan transport via diffusion irreversible; 14GLUCANtexi): Amylose [inside] = Amylose [outside]
